Simplified schematic diagram illustrating the roles of mTOR and JAK/STAT signaling pathways in the regulation of axon regeneration
From Regeneration Failure to Functional Restoration: Unlocking the Neuronal‐Intrinsic Regenerative Capacity as a Therapeutic Frontier for Optic Neuropathy and Glaucoma. Emma Beard, et al. CNS Neurosci Ther. 2026 Feb;32(2). PMC12928094, F2

Simplified schematic diagram illustrating the roles of mTOR and JAK/STAT signaling pathways in the regulation of axon regeneration. Left panel: PTEN is a key negative regulator of phosphatidylinositol 3‐kinase (PI3K)‐mediated signaling, dephosphorylating PIP3 to PIP2. PTEN deletion leads to the activation of AKT and its downstream effector mTORC1, resulting in increased phosphorylation of ribosomal protein S6 (a S6K1 substrate) and enhancing axon regeneration after optic nerve crush (ONC). Concurrently, mTORC1 inhibits the eukaryotic translation initiation factor 4E‐binding protein (4E‐BP), releasing eIF4E to assemble into the eIF4F complex for cap‐dependent translation initiation. PTEN deletion‐induced AKT activation suppresses GSK3β activity, causing CRMP2 disinhibition that promotes axon regeneration after ONC. Notably, mTORC2 inhibits AKT‐mediated suppression of GSK3β and negatively regulates axon regeneration. TSC1 and Rheb function as upstream regulators of mTORC1: TSC1 deletion or Rheb overexpression enhances mTOR activity; both of which induce robust axon regeneration following ONC. Right panel: JAK/STAT‐mediated axon regeneration involves two primary receptor systems: the interferon‐gamma receptor (IFNGR) and the gp130 cytokine receptor. This pathway is activated by ligands such as interferon‐gamma (IFN‐γ) and ciliary neurotrophic factor (CNTF), which signal through the binding to IFNGR and gp130, respectively. SOCS3 and KLF4 are potent negative regulators of the JAK/STAT signaling by suppressing STAT3 phosphorylation. Deletion of either KLF4 or SOCS3 alone sufficiently drives substantial axon regeneration following ONC. Additionally, PTPN2 deletion amplifies IFN‐γ response and induces STAT1 phosphorylation in injured RGCs, stimulating the expression of interferon‐stimulated genes (ISGs) to promote axon regeneration

Text mining of the figure suggests these Homo sapiens genes: PTEN, CNTF, SOCS3, STAT1, STAT3, TSC1, RHEB, PTPN2, KLF4, EIF4E
Text mining of the figure suggests these Mus musculus genes: Pten, Cntf, Socs3, Stat1, Stat3, Tsc1, Rheb, Ptpn2, Klf4, Eif4e
